Reaction: a lyso-ornithine lipid + Acyl-[acyl-carrier protein] = ORNITHINE-LIPIDS + ACP
Not balanced or not checked.
Compounds:
- a lyso-ornithine lipid (MNXM12147; metacycM:LYSO-ORNITHINE-LIPIDS), C9H17N2O4*, charge 0, SMILES [*]C[C@@H](O)CC(=O)N[C@@H](CCC[NH3+])C(=O)[O-]
- Acyl-[acyl-carrier protein] (MNXM729096; seedM:cpd11628)
- ORNITHINE-LIPIDS (MNXM732252; seedM:cpd27709), C11H18N2O5*2, charge 0, SMILES [*]CC(=O)O[C@H](C[*])CC(=O)N[C@@H](CCC[NH3+])C(=O)[O-]
- ACP (MNXM740696; seedM:cpd11493)

The same reaction in each source database:
- ModelSEED: Acyl-[acyl-carrier protein] + LYSO-ORNITHINE-LIPIDS = ACP + ORNITHINE-LIPIDS

Names: lyso-ornithine lipid O-acyltransferase; RXN-12432.c
EC numbers: 2.3.1.-; 2.3.1.270 (lyso-ornithine lipid O-acyltransferase)
Source identifiers: ModelSEED rxn22900
MetaNetX MNXR176419
